MNXR135720: stearate-[acyl-carrier-protein] ligase

Reaction: diphosphate + Octadecanoyl-ACP + AMP = octadecanoate + ATP + ACP
Not balanced or not checked.
EC numbers: 6.2.1.20 (long-chain-fatty-acid--[acyl-carrier-protein] ligase)

The same reaction in each source database:
- ModelSEED rxn08019 (stearate-[acyl-carrier-protein] ligase; RXN-13268.c; acyl-[acyl-carrier-protein] synthetase (n-C18:0)): ATP + ocdca + ACP = PPi + AMP + 2 H+ + Octadecanoyl-ACP
